# hypothetical protein (PA0213); also called mdcG

Organism: Pseudomonas aeruginosa PAO1
Location: Cytoplasmic
Specific function: nucleotidyltransferase activity

## Reactions
PAMDB120392 => PAMDB110246

## Gene Ontology
Function: nucleotidyltransferase activity